Participants:
- 3,4-dihydroxy-5-methoxyphenethylamine [3,4-dihydroxy-5-methoxyphenethylaminium]: CHEBI:231763; formula C9H14NO3, charge 1; SMILES COc1cc(CC[NH3+])cc(O)c1O
- S-adenosyl-L-methionine [S-adenosyl-L-methionine zwitterion]: CHEBI:59789; formula C15H23N6O5S, charge 1; SMILES C[S+](CC[C@H]([NH3+])C(=O)[O-])C[C@H]1O[C@@H](n2cnc3c(N)ncnc32)[C@H](O)[C@@H]1O
- 4-hydroxy-3,5-dimethoxyphenethylamine [4-hydroxy-3,5-dimethoxyphenethylaminium]: CHEBI:231768; formula C10H16NO3, charge 1; SMILES COc1cc(CC[NH3+])cc(OC)c1O
- S-adenosyl-L-homocysteine [S-adenosyl-L-homocysteine zwitterion]: CHEBI:57856; formula C14H20N6O5S, charge 0; SMILES Nc1ncnc2c1ncn2[C@@H]1O[C@H](CSCC[C@H]([NH3+])C(=O)[O-])[C@@H](O)[C@H]1O
- H(+) [hydron]: CHEBI:15378; formula H, charge 1; SMILES [H+]
Reaction SMILES (left to right): COC1=CC(CC[NH3+])=CC(O)=C1O.C[S+](CC[C@H]([NH3+])C(=O)[O-])C[C@H]1O[C@@H](N2C=NC3=C2N=CN=C3N)[C@H](O)[C@@H]1O>>COC1=CC(CC[NH3+])=CC(OC)=C1O.NC1=NC=NC2=C1N=CN2[C@@H]1O[C@H](CSCC[C@H]([NH3+])C(=O)[O-])[C@@H](O)[C@H]1O.[H+]
Status: approved, chemically balanced.

Enzymes curated in Swiss-Prot (3 proteins, 1 organisms):
- Lophophora williamsii (Peyote) (Echinocactus williamsii): OMT5, O-methyltransferase 5 (A0AA51VIM4; physiological direction left-to-right; experimental; PMID:38835170); OMT13, O-methyltransferase 13 (A0AA51VKJ3; physiological direction left-to-right; experimental; PMID:37675639); OMT1, O-methyltransferase 1 (P0DXJ9; physiological direction left-to-right; experimental; PMID:38835170)

Literature: PMID:37675639, PMID:38835170

These participants make up RHEA:81043: 3,4-dihydroxy-5-methoxyphenethylamine + S-adenosyl-L-methionine = 4-hydroxy-3,5-dimethoxyphenethylamine + S-adenosyl-L-homocysteine + H(+)
